Reaction: L-Idarate <-> H2O + 5-Dehydro-4-deoxy-D-glucarate (SABIO-RK)

Escherichia coli: glucarate dehydratase (EC 4.2.1.40), gudD (P0AES2). Source: Evolution of enzymatic activities in the enolase superfamily: crystallographic and mutagenesis studies of the reaction catalyzed by D-glucarate dehydratase from Escherichia coli (PMID 10769114).
  L-Idarate => H2O + 5-Dehydro-4-deoxy-D-glucarate; pH 7.5, 22 °C; kcat/Km(L-Idarate) 2.1e+05 M^-1 s^-1, concentration(L-Idarate) 0 to 0.01 M, kcat 34 s^-1
  L-Idarate => 5-Dehydro-4-deoxy-D-glucarate + H2O
  L-Idarate => H2O + 5-Dehydro-4-deoxy-D-glucarate
Escherichia coli: glucarate dehydratase (EC 4.2.1.40), gudD (P0AES2). Source: Evolution of enzymatic activities in the enolase superfamily: identification of the general acid catalyst in the active site of D-glucarate dehydratase from Escherichia coli (PMID 11513584).
  L-Idarate => 5-Dehydro-4-deoxy-D-glucarate + H2O
  values for mutant N341L, pH 7.5, 22.0 °C: kcat/Km(L-Idarate) 45 M^-1 s^-1
  values for mutant N341D, pH 7.5, 22.0 °C: kcat/Km(L-Idarate) 62 M^-1 s^-1
Escherichia coli: glucarate dehydratase (EC 4.2.1.40), gudD (P0AES2). Source: Evolution of enzymatic activities in the enolase superfamily: characterization of the (D)-glucarate/galactarate catabolic pathway in Escherichia coli (PMID 9772162).
  L-Idarate => 5-Dehydro-4-deoxy-D-glucarate + H2O; cofactor Mg2+; recombinant; pH 8, 22 °C; kcat/Km(L-Idarate) 1.2e+05 M^-1 s^-1, concentration(Mg2+) 0.005 M, Km(L-Idarate) 1.6e-05 ± 2e-06 M, kcat 20 ± 2 s^-1
Escherichia coli: glucarate dehydratase (EC 4.2.1.40), gudX (Q46915). Source: Evolution of enzymatic activities in the enolase superfamily: characterization of the (D)-glucarate/galactarate catabolic pathway in Escherichia coli (PMID 9772162).
  L-Idarate => 5-Dehydro-4-deoxy-D-glucarate + H2O; cofactor Mg2+; recombinant; pH 8, 22 °C; kcat/Km(L-Idarate) 78 M^-1 s^-1, Km(L-Idarate) 0.00017 ± 7e-06 M, concentration(Mg2+) 0.005 M, kcat 0.013 ± 0.002 s^-1
Pseudomonas putida: glucarate dehydratase (EC 4.2.1.40), gudD (P42206). Source: Evolution of enzymatic activities in the enolase superfamily: partitioning of reactive intermediates by (D)-glucarate dehydratase from Pseudomonas putida (PMID 9772160).
  L-Idarate => H2O + 5-Dehydro-4-deoxy-D-glucarate; recombinant; pH 8, 22 °C; kcat/Km(L-Idarate) 1.2e+05 M^-1 s^-1, kcat 21 ± 4 s^-1, Km(L-Idarate) 1.8e-07 ± 1e-08 M, concentration(L-Idarate) 0 to 0.1 M